Organism: Prochlorococcus marinus (strain MIT 9211)

Sub-pathway: (S)-tetrahydrodipicolinate from L-aspartate
Step 3 of 4: 4-hydroxy-tetrahydrodipicolinate synthase, gene dapA (P9211_17791), UniProt A9BD97, EC 4.3.3.7
  L-aspartate 4-semialdehyde + pyruvate = (2S,4S)-4-hydroxy-2,3,4,5-tetrahydrodipicolinate + H2O + H(+) [RHEA:34171]
  Location: Cytoplasm
  Evidence for the pathway: by sequence model

Sub-pathway: LL-2,6-diaminopimelate from (S)-tetrahydrodipicolinate (aminotransferase route)
Step 1 of 1: LL-diaminopimelate aminotransferase, gene dapL (P9211_16221), UniProt A9BCJ1, EC 2.6.1.83
  (2S,6S)-2,6-diaminopimelate + 2-oxoglutarate = (S)-2,3,4,5-tetrahydrodipicolinate + L-glutamate + H2O + H(+) [RHEA:23988]
  Cofactors: pyridoxal 5'-phosphate
  Evidence for the pathway: by sequence model

Pathway: L-lysine biosynthesis via DAP pathway (amino-acid biosynthesis) in Prochlorococcus marinus (strain MIT 9211).
